TFIIH basal transcription factor complex helicase subunit (gene ERCC2, UniProt A6QLJ0, BMDBP00492)

Organism: Bos taurus
Type: enzyme
EC: 5.6.2.3
General function: Transcription
Specific function: ATP-dependent 5'-3' DNA helicase, component of the general transcription and DNA repair factor IIH (TFIIH) core complex, which is involved in general and transcription-coupled nucleotide excision repair (NER) of damaged DNA and, when complexed to CAK, in RNA transcription by RNA polymerase II. In NER, TFIIH acts by opening DNA around the lesion to allow the excision of the damaged oligonucleotide and its replacement by a new DNA fragment. The ATP-dependent helicase activity of XPD/ERCC2 is required for DNA opening. In transcription, TFIIH has an essential role in transcription initiation. When the pre-initiation complex (PIC) has been established, TFIIH is required for promoter opening and promoter escape. Phosphorylation of the C-terminal tail (CTD) of the largest subunit of RNA polymerase II by the kinase module CAK controls the initiation of transcription. XPD/ERCC2 acts by forming a bridge between CAK and the core-TFIIH complex. Involved in the regulation of vitamin-D receptor activity. As part of the mitotic spindle-associated MMXD complex it plays a role in chromosome segregation. Might have a role in aging process and could play a causative role in the generation of skin cancers.

Associated metabolites:
Magnesium; Iron

Pathways:
Nucleotide Excision Repair (SMP0087268)